# Cers2, ceramide synthase 2 (Rattus norvegicus)

Lipid-related gene in the LIPID MAPS Proteome Database (LMP013327). Gene ID 310667. UniProt Q3T1K1.

Synonyms: Lass2;
Alternate names: ceramide synthase 2; LAG1 homolog, ceramide synthase 2;
Map Location: 2q34
KEGG pathways: Ceramide biosynthesis; Metabolic pathways; Sphingolipid metabolism; Sphingosine biosynthesis
Reactome pathways: Metabolism; Metabolism of lipids and lipoproteins; Sphingolipid de novo biosynthesis; Sphingolipid metabolism
GO component: integral component of membrane (IEA)
Domains: Longevity assurance, LAG1/LAC1; TRAM/LAG1/CLN8 homology domain